Organism: Bifidobacterium bifidum NCIMB 41171
Source: RegPrecise 3
Regulator type: Transcription factor
Size: 2 genes in 2 operons
Method: comparative genomics reconstruction; positions are relative to the first gene's start codon

Regulated operons:
- malR3. Site: TTGAGAACGTTTGCAG at -90 (score 5.1). Genes: malR3 (BbifN4_010100006573): Transcriptional regulator of maltose/maltodextrin utilization, LacI family.
- glgP. Site: CTGCAAACGATTGCAT at -108 (score 5.1). Genes: glgP (BbifN4_010100000050): Glycogen phosphorylase (EC 2.4.1.1).

Regulon: MalR1/MalR2/MalR3 regulon
Biological process: Maltose utilization; Maltodextrin utilization
Effector: Maltose
Regulator family: LacI
Regulator locus tag: BbifN4_010100006573
Regulog: MalR1/MalR2/MalR3 - Bifidobacteriaceae
